Kinetic measurements of one enzymatic reaction
Mycobacterium tuberculosis: 3-hydroxy-9,10-secoandrosta-1,3,5(10)-triene-9,17-dione monooxygenase (EC 1.14.14.12), hsaA (P9WJA1), hsaB (P9WND9). Source: A flavin-dependent monooxygenase from Mycobacterium tuberculosis involved in cholesterol catabolism (PMID 20448045).
  forward direction

Reaction: O2 + Reduced FMN + 3-Hydroxy-9,10-secoandrosta-1,3,5(10)-triene-9,17-dione <-> H2O + Riboflavin-5-phosphate + 3,4-Dihydroxy-9,10-secoandrosta-1,3,5(10)-triene-9,17-dione (SABIO-RK)